MNXR186021: hyaluronate lyase

Reaction: beta-D-4-deoxy-Delta(4)-GlcpA-(1->3)-beta-D-GlcpNAc (MNXM1106091) = Hyaluronan (MNXM738291)
Not balanced or not checked.
EC numbers: 4.2.2.1 (hyaluronate lyase)

The same reaction in each source database:
- ModelSEED rxn44955: Hyaluronan = 3-(4-Deoxy-beta-D-gluc-4-enuronosyl)-N-acetyl-D-glucosamine
